PCB 180 (part 14 of 17)
Mus musculus, Comparative Toxicogenomics Database, MeSH C410127

- [2,4,4'-trichlorobiphenyl co-treated with 2,5,2',5'-tetrachlorobiphenyl co-treated with 2,4,5,2',5'-pentachlorobiphenyl co-treated with 2,2',3',4,4',5-hexachlorobiphenyl co-treated with 2,4,5,2',4',5'-hexachlorobiphenyl co-treated with PCB 180] results in decreased expression of SCN1A mRNA (PMID 25510870)
- [2,4,4'-trichlorobiphenyl co-treated with 2,5,2',5'-tetrachlorobiphenyl co-treated with 2,4,5,2',5'-pentachlorobiphenyl co-treated with 2,2',3',4,4',5-hexachlorobiphenyl co-treated with 2,4,5,2',4',5'-hexachlorobiphenyl co-treated with PCB 180] results in decreased expression of SCN1A protein (PMID 25510870)
- [2,4,4'-trichlorobiphenyl co-treated with 2,5,2',5'-tetrachlorobiphenyl co-treated with 2,4,5,2',5'-pentachlorobiphenyl co-treated with 2,2',3',4,4',5-hexachlorobiphenyl co-treated with 2,4,5,2',4',5'-hexachlorobiphenyl co-treated with PCB 180] results in decreased expression of SCN2A mRNA (PMID 25510870)
- [2,4,4'-trichlorobiphenyl co-treated with 2,5,2',5'-tetrachlorobiphenyl co-treated with 2,4,5,2',5'-pentachlorobiphenyl co-treated with 2,2',3',4,4',5-hexachlorobiphenyl co-treated with 2,4,5,2',4',5'-hexachlorobiphenyl co-treated with PCB 180] results in decreased expression of SCN4B mRNA (PMID 25510870)
- [2,4,4'-trichlorobiphenyl co-treated with 2,5,2',5'-tetrachlorobiphenyl co-treated with 2,4,5,2',5'-pentachlorobiphenyl co-treated with 2,2',3',4,4',5-hexachlorobiphenyl co-treated with 2,4,5,2',4',5'-hexachlorobiphenyl co-treated with PCB 180] results in increased expression of SCNN1A mRNA (PMID 25510870)
- [2,4,4'-trichlorobiphenyl co-treated with 2,5,2',5'-tetrachlorobiphenyl co-treated with 2,4,5,2',5'-pentachlorobiphenyl co-treated with 2,2',3',4,4',5-hexachlorobiphenyl co-treated with 2,4,5,2',4',5'-hexachlorobiphenyl co-treated with PCB 180] results in decreased expression of SCP2D1 mRNA (PMID 25510870)
- [2,4,4'-trichlorobiphenyl co-treated with 2,5,2',5'-tetrachlorobiphenyl co-treated with 2,4,5,2',5'-pentachlorobiphenyl co-treated with 2,2',3',4,4',5-hexachlorobiphenyl co-treated with 2,4,5,2',4',5'-hexachlorobiphenyl co-treated with PCB 180] results in increased expression of SCRT2 mRNA (PMID 25510870)
- [2,4,4'-trichlorobiphenyl co-treated with 2,5,2',5'-tetrachlorobiphenyl co-treated with 2,4,5,2',5'-pentachlorobiphenyl co-treated with 2,2',3',4,4',5-hexachlorobiphenyl co-treated with 2,4,5,2',4',5'-hexachlorobiphenyl co-treated with PCB 180] results in decreased expression of SCX mRNA (PMID 25510870)
- [2,4,4'-trichlorobiphenyl co-treated with 2,5,2',5'-tetrachlorobiphenyl co-treated with 2,4,5,2',5'-pentachlorobiphenyl co-treated with 2,2',3',4,4',5-hexachlorobiphenyl co-treated with 2,4,5,2',4',5'-hexachlorobiphenyl co-treated with PCB 180] results in decreased expression of SEBOX mRNA (PMID 25510870)
- [2,4,4'-trichlorobiphenyl co-treated with 2,5,2',5'-tetrachlorobiphenyl co-treated with 2,4,5,2',5'-pentachlorobiphenyl co-treated with 2,2',3',4,4',5-hexachlorobiphenyl co-treated with 2,4,5,2',4',5'-hexachlorobiphenyl co-treated with PCB 180] results in decreased expression of SEC16B mRNA (PMID 25510870)
- [2,4,4'-trichlorobiphenyl co-treated with 2,5,2',5'-tetrachlorobiphenyl co-treated with 2,4,5,2',5'-pentachlorobiphenyl co-treated with 2,2',3',4,4',5-hexachlorobiphenyl co-treated with 2,4,5,2',4',5'-hexachlorobiphenyl co-treated with PCB 180] results in decreased expression of SELP mRNA (PMID 25510870)
- [2,4,4'-trichlorobiphenyl co-treated with 2,5,2',5'-tetrachlorobiphenyl co-treated with 2,4,5,2',5'-pentachlorobiphenyl co-treated with 2,2',3',4,4',5-hexachlorobiphenyl co-treated with 2,4,5,2',4',5'-hexachlorobiphenyl co-treated with PCB 180] results in decreased expression of SEMA3A mRNA (PMID 25510870)
- [2,4,4'-trichlorobiphenyl co-treated with 2,5,2',5'-tetrachlorobiphenyl co-treated with 2,4,5,2',5'-pentachlorobiphenyl co-treated with 2,2',3',4,4',5-hexachlorobiphenyl co-treated with 2,4,5,2',4',5'-hexachlorobiphenyl co-treated with PCB 180] results in increased expression of SEMA6A mRNA (PMID 25510870)
- [2,4,4'-trichlorobiphenyl co-treated with 2,5,2',5'-tetrachlorobiphenyl co-treated with 2,4,5,2',5'-pentachlorobiphenyl co-treated with 2,2',3',4,4',5-hexachlorobiphenyl co-treated with 2,4,5,2',4',5'-hexachlorobiphenyl co-treated with PCB 180] results in increased expression of SENP1 mRNA (PMID 25510870)
- [2,4,4'-trichlorobiphenyl co-treated with 2,5,2',5'-tetrachlorobiphenyl co-treated with 2,4,5,2',5'-pentachlorobiphenyl co-treated with 2,2',3',4,4',5-hexachlorobiphenyl co-treated with 2,4,5,2',4',5'-hexachlorobiphenyl co-treated with PCB 180] results in increased expression of SERINC2 mRNA (PMID 25510870)
- [2,4,4'-trichlorobiphenyl co-treated with 2,5,2',5'-tetrachlorobiphenyl co-treated with 2,4,5,2',5'-pentachlorobiphenyl co-treated with 2,2',3',4,4',5-hexachlorobiphenyl co-treated with 2,4,5,2',4',5'-hexachlorobiphenyl co-treated with PCB 180] results in decreased expression of SERPINB9C mRNA (PMID 25510870)
- [2,4,4'-trichlorobiphenyl co-treated with 2,5,2',5'-tetrachlorobiphenyl co-treated with 2,4,5,2',5'-pentachlorobiphenyl co-treated with 2,2',3',4,4',5-hexachlorobiphenyl co-treated with 2,4,5,2',4',5'-hexachlorobiphenyl co-treated with PCB 180] results in increased expression of SERPING1 mRNA (PMID 25510870)
- [2,4,4'-trichlorobiphenyl co-treated with 2,5,2',5'-tetrachlorobiphenyl co-treated with 2,4,5,2',5'-pentachlorobiphenyl co-treated with 2,2',3',4,4',5-hexachlorobiphenyl co-treated with 2,4,5,2',4',5'-hexachlorobiphenyl co-treated with PCB 180] results in increased expression of SETBP1 mRNA (PMID 25510870)
- [2,4,4'-trichlorobiphenyl co-treated with 2,5,2',5'-tetrachlorobiphenyl co-treated with 2,4,5,2',5'-pentachlorobiphenyl co-treated with 2,2',3',4,4',5-hexachlorobiphenyl co-treated with 2,4,5,2',4',5'-hexachlorobiphenyl co-treated with PCB 180] results in increased expression of SFRP1 mRNA (PMID 25510870)
- [2,4,4'-trichlorobiphenyl co-treated with 2,5,2',5'-tetrachlorobiphenyl co-treated with 2,4,5,2',5'-pentachlorobiphenyl co-treated with 2,2',3',4,4',5-hexachlorobiphenyl co-treated with 2,4,5,2',4',5'-hexachlorobiphenyl co-treated with PCB 180] results in increased expression of SFXN2 mRNA (PMID 25510870)
- [2,4,4'-trichlorobiphenyl co-treated with 2,5,2',5'-tetrachlorobiphenyl co-treated with 2,4,5,2',5'-pentachlorobiphenyl co-treated with 2,2',3',4,4',5-hexachlorobiphenyl co-treated with 2,4,5,2',4',5'-hexachlorobiphenyl co-treated with PCB 180] results in increased expression of SGMS1 mRNA (PMID 25510870)
- [2,4,4'-trichlorobiphenyl co-treated with 2,5,2',5'-tetrachlorobiphenyl co-treated with 2,4,5,2',5'-pentachlorobiphenyl co-treated with 2,2',3',4,4',5-hexachlorobiphenyl co-treated with 2,4,5,2',4',5'-hexachlorobiphenyl co-treated with PCB 180] results in increased expression of SGO1 mRNA (PMID 25510870)
- [2,4,4'-trichlorobiphenyl co-treated with 2,5,2',5'-tetrachlorobiphenyl co-treated with 2,4,5,2',5'-pentachlorobiphenyl co-treated with 2,2',3',4,4',5-hexachlorobiphenyl co-treated with 2,4,5,2',4',5'-hexachlorobiphenyl co-treated with PCB 180] results in decreased expression of SGSM2 mRNA (PMID 25510870)
- [2,4,4'-trichlorobiphenyl co-treated with 2,5,2',5'-tetrachlorobiphenyl co-treated with 2,4,5,2',5'-pentachlorobiphenyl co-treated with 2,2',3',4,4',5-hexachlorobiphenyl co-treated with 2,4,5,2',4',5'-hexachlorobiphenyl co-treated with PCB 180] results in decreased expression of SGSM3 mRNA (PMID 25510870)
- [2,4,4'-trichlorobiphenyl co-treated with 2,5,2',5'-tetrachlorobiphenyl co-treated with 2,4,5,2',5'-pentachlorobiphenyl co-treated with 2,2',3',4,4',5-hexachlorobiphenyl co-treated with 2,4,5,2',4',5'-hexachlorobiphenyl co-treated with PCB 180] results in increased expression of SH3RF3 mRNA (PMID 25510870)
- [2,4,4'-trichlorobiphenyl co-treated with 2,5,2',5'-tetrachlorobiphenyl co-treated with 2,4,5,2',5'-pentachlorobiphenyl co-treated with 2,2',3',4,4',5-hexachlorobiphenyl co-treated with 2,4,5,2',4',5'-hexachlorobiphenyl co-treated with PCB 180] results in decreased expression of SHANK1 mRNA (PMID 25510870)
- [2,4,4'-trichlorobiphenyl co-treated with 2,5,2',5'-tetrachlorobiphenyl co-treated with 2,4,5,2',5'-pentachlorobiphenyl co-treated with 2,2',3',4,4',5-hexachlorobiphenyl co-treated with 2,4,5,2',4',5'-hexachlorobiphenyl co-treated with PCB 180] results in decreased expression of SHANK2 mRNA (PMID 25510870)
- [2,4,4'-trichlorobiphenyl co-treated with 2,5,2',5'-tetrachlorobiphenyl co-treated with 2,4,5,2',5'-pentachlorobiphenyl co-treated with 2,2',3',4,4',5-hexachlorobiphenyl co-treated with 2,4,5,2',4',5'-hexachlorobiphenyl co-treated with PCB 180] results in increased expression of SHCBP1 mRNA (PMID 25510870)
- [2,4,4'-trichlorobiphenyl co-treated with 2,5,2',5'-tetrachlorobiphenyl co-treated with 2,4,5,2',5'-pentachlorobiphenyl co-treated with 2,2',3',4,4',5-hexachlorobiphenyl co-treated with 2,4,5,2',4',5'-hexachlorobiphenyl co-treated with PCB 180] results in increased expression of SHE mRNA (PMID 25510870)
- [2,4,4'-trichlorobiphenyl co-treated with 2,5,2',5'-tetrachlorobiphenyl co-treated with 2,4,5,2',5'-pentachlorobiphenyl co-treated with 2,2',3',4,4',5-hexachlorobiphenyl co-treated with 2,4,5,2',4',5'-hexachlorobiphenyl co-treated with PCB 180] results in increased expression of SHISAL2B mRNA (PMID 25510870)
- [2,4,4'-trichlorobiphenyl co-treated with 2,5,2',5'-tetrachlorobiphenyl co-treated with 2,4,5,2',5'-pentachlorobiphenyl co-treated with 2,2',3',4,4',5-hexachlorobiphenyl co-treated with 2,4,5,2',4',5'-hexachlorobiphenyl co-treated with PCB 180] results in decreased expression of SIGLECH mRNA (PMID 25510870)
- [2,4,4'-trichlorobiphenyl co-treated with 2,5,2',5'-tetrachlorobiphenyl co-treated with 2,4,5,2',5'-pentachlorobiphenyl co-treated with 2,2',3',4,4',5-hexachlorobiphenyl co-treated with 2,4,5,2',4',5'-hexachlorobiphenyl co-treated with PCB 180] results in increased expression of SIRPB1A mRNA (PMID 25510870)
- [2,4,4'-trichlorobiphenyl co-treated with 2,5,2',5'-tetrachlorobiphenyl co-treated with 2,4,5,2',5'-pentachlorobiphenyl co-treated with 2,2',3',4,4',5-hexachlorobiphenyl co-treated with 2,4,5,2',4',5'-hexachlorobiphenyl co-treated with PCB 180] results in increased expression of SIRPB1B mRNA (PMID 25510870)
- [2,4,4'-trichlorobiphenyl co-treated with 2,5,2',5'-tetrachlorobiphenyl co-treated with 2,4,5,2',5'-pentachlorobiphenyl co-treated with 2,2',3',4,4',5-hexachlorobiphenyl co-treated with 2,4,5,2',4',5'-hexachlorobiphenyl co-treated with PCB 180] results in increased expression of SKA1 mRNA (PMID 25510870)
- [2,4,4'-trichlorobiphenyl co-treated with 2,5,2',5'-tetrachlorobiphenyl co-treated with 2,4,5,2',5'-pentachlorobiphenyl co-treated with 2,2',3',4,4',5-hexachlorobiphenyl co-treated with 2,4,5,2',4',5'-hexachlorobiphenyl co-treated with PCB 180] results in increased expression of SKA3 mRNA (PMID 25510870)
- [2,4,4'-trichlorobiphenyl co-treated with 2,5,2',5'-tetrachlorobiphenyl co-treated with 2,4,5,2',5'-pentachlorobiphenyl co-treated with 2,2',3',4,4',5-hexachlorobiphenyl co-treated with 2,4,5,2',4',5'-hexachlorobiphenyl co-treated with PCB 180] results in increased expression of SKINT3 mRNA (PMID 25510870)
- [2,4,4'-trichlorobiphenyl co-treated with 2,5,2',5'-tetrachlorobiphenyl co-treated with 2,4,5,2',5'-pentachlorobiphenyl co-treated with 2,2',3',4,4',5-hexachlorobiphenyl co-treated with 2,4,5,2',4',5'-hexachlorobiphenyl co-treated with PCB 180] results in decreased expression of SLC12A8 mRNA (PMID 25510870)
- [2,4,4'-trichlorobiphenyl co-treated with 2,5,2',5'-tetrachlorobiphenyl co-treated with 2,4,5,2',5'-pentachlorobiphenyl co-treated with 2,2',3',4,4',5-hexachlorobiphenyl co-treated with 2,4,5,2',4',5'-hexachlorobiphenyl co-treated with PCB 180] results in decreased expression of SLC16A7 mRNA (PMID 25510870)
- [2,4,4'-trichlorobiphenyl co-treated with 2,5,2',5'-tetrachlorobiphenyl co-treated with 2,4,5,2',5'-pentachlorobiphenyl co-treated with 2,2',3',4,4',5-hexachlorobiphenyl co-treated with 2,4,5,2',4',5'-hexachlorobiphenyl co-treated with PCB 180] results in decreased expression of SLC16A8 mRNA (PMID 25510870)
- [2,4,4'-trichlorobiphenyl co-treated with 2,5,2',5'-tetrachlorobiphenyl co-treated with 2,4,5,2',5'-pentachlorobiphenyl co-treated with 2,2',3',4,4',5-hexachlorobiphenyl co-treated with 2,4,5,2',4',5'-hexachlorobiphenyl co-treated with PCB 180] results in increased expression of SLC17A6 mRNA (PMID 25510870)
- [2,4,4'-trichlorobiphenyl co-treated with 2,5,2',5'-tetrachlorobiphenyl co-treated with 2,4,5,2',5'-pentachlorobiphenyl co-treated with 2,2',3',4,4',5-hexachlorobiphenyl co-treated with 2,4,5,2',4',5'-hexachlorobiphenyl co-treated with PCB 180] results in increased expression of SLC18A2 mRNA (PMID 25510870)
- [2,4,4'-trichlorobiphenyl co-treated with 2,5,2',5'-tetrachlorobiphenyl co-treated with 2,4,5,2',5'-pentachlorobiphenyl co-treated with 2,2',3',4,4',5-hexachlorobiphenyl co-treated with 2,4,5,2',4',5'-hexachlorobiphenyl co-treated with PCB 180] results in increased expression of SLC1A5 mRNA (PMID 25510870)
- [2,4,4'-trichlorobiphenyl co-treated with 2,5,2',5'-tetrachlorobiphenyl co-treated with 2,4,5,2',5'-pentachlorobiphenyl co-treated with 2,2',3',4,4',5-hexachlorobiphenyl co-treated with 2,4,5,2',4',5'-hexachlorobiphenyl co-treated with PCB 180] results in decreased expression of SLC1A6 mRNA (PMID 25510870)
- [2,4,4'-trichlorobiphenyl co-treated with 2,5,2',5'-tetrachlorobiphenyl co-treated with 2,4,5,2',5'-pentachlorobiphenyl co-treated with 2,2',3',4,4',5-hexachlorobiphenyl co-treated with 2,4,5,2',4',5'-hexachlorobiphenyl co-treated with PCB 180] results in decreased expression of SLC22A6 mRNA (PMID 25510870)
- [2,4,4'-trichlorobiphenyl co-treated with 2,5,2',5'-tetrachlorobiphenyl co-treated with 2,4,5,2',5'-pentachlorobiphenyl co-treated with 2,2',3',4,4',5-hexachlorobiphenyl co-treated with 2,4,5,2',4',5'-hexachlorobiphenyl co-treated with PCB 180] results in increased expression of SLC22A8 mRNA (PMID 25510870)
- [2,4,4'-trichlorobiphenyl co-treated with 2,5,2',5'-tetrachlorobiphenyl co-treated with 2,4,5,2',5'-pentachlorobiphenyl co-treated with 2,2',3',4,4',5-hexachlorobiphenyl co-treated with 2,4,5,2',4',5'-hexachlorobiphenyl co-treated with PCB 180] results in increased expression of SLC25A27 mRNA (PMID 25510870)
- [2,4,4'-trichlorobiphenyl co-treated with 2,5,2',5'-tetrachlorobiphenyl co-treated with 2,4,5,2',5'-pentachlorobiphenyl co-treated with 2,2',3',4,4',5-hexachlorobiphenyl co-treated with 2,4,5,2',4',5'-hexachlorobiphenyl co-treated with PCB 180] results in increased expression of SLC29A1 mRNA (PMID 25510870)
- [2,4,4'-trichlorobiphenyl co-treated with 2,5,2',5'-tetrachlorobiphenyl co-treated with 2,4,5,2',5'-pentachlorobiphenyl co-treated with 2,2',3',4,4',5-hexachlorobiphenyl co-treated with 2,4,5,2',4',5'-hexachlorobiphenyl co-treated with PCB 180] results in decreased expression of SLC32A1 mRNA (PMID 25510870)
- [2,4,4'-trichlorobiphenyl co-treated with 2,5,2',5'-tetrachlorobiphenyl co-treated with 2,4,5,2',5'-pentachlorobiphenyl co-treated with 2,2',3',4,4',5-hexachlorobiphenyl co-treated with 2,4,5,2',4',5'-hexachlorobiphenyl co-treated with PCB 180] results in decreased expression of SLC35F3 mRNA (PMID 25510870)
- [2,4,4'-trichlorobiphenyl co-treated with 2,5,2',5'-tetrachlorobiphenyl co-treated with 2,4,5,2',5'-pentachlorobiphenyl co-treated with 2,2',3',4,4',5-hexachlorobiphenyl co-treated with 2,4,5,2',4',5'-hexachlorobiphenyl co-treated with PCB 180] results in decreased expression of SLC38A10 mRNA (PMID 25510870)
- [2,4,4'-trichlorobiphenyl co-treated with 2,5,2',5'-tetrachlorobiphenyl co-treated with 2,4,5,2',5'-pentachlorobiphenyl co-treated with 2,2',3',4,4',5-hexachlorobiphenyl co-treated with 2,4,5,2',4',5'-hexachlorobiphenyl co-treated with PCB 180] results in increased expression of SLC38A9 mRNA (PMID 25510870)
- [2,4,4'-trichlorobiphenyl co-treated with 2,5,2',5'-tetrachlorobiphenyl co-treated with 2,4,5,2',5'-pentachlorobiphenyl co-treated with 2,2',3',4,4',5-hexachlorobiphenyl co-treated with 2,4,5,2',4',5'-hexachlorobiphenyl co-treated with PCB 180] results in increased expression of SLC39A10 mRNA (PMID 25510870)
- [2,4,4'-trichlorobiphenyl co-treated with 2,5,2',5'-tetrachlorobiphenyl co-treated with 2,4,5,2',5'-pentachlorobiphenyl co-treated with 2,2',3',4,4',5-hexachlorobiphenyl co-treated with 2,4,5,2',4',5'-hexachlorobiphenyl co-treated with PCB 180] results in increased expression of SLC46A2 mRNA (PMID 25510870)
- [2,4,4'-trichlorobiphenyl co-treated with 2,5,2',5'-tetrachlorobiphenyl co-treated with 2,4,5,2',5'-pentachlorobiphenyl co-treated with 2,2',3',4,4',5-hexachlorobiphenyl co-treated with 2,4,5,2',4',5'-hexachlorobiphenyl co-treated with PCB 180] results in decreased expression of SLC4A10 mRNA (PMID 25510870)
- [2,4,4'-trichlorobiphenyl co-treated with 2,5,2',5'-tetrachlorobiphenyl co-treated with 2,4,5,2',5'-pentachlorobiphenyl co-treated with 2,2',3',4,4',5-hexachlorobiphenyl co-treated with 2,4,5,2',4',5'-hexachlorobiphenyl co-treated with PCB 180] results in decreased expression of SLC4A5 mRNA (PMID 25510870)
- [2,4,4'-trichlorobiphenyl co-treated with 2,5,2',5'-tetrachlorobiphenyl co-treated with 2,4,5,2',5'-pentachlorobiphenyl co-treated with 2,2',3',4,4',5-hexachlorobiphenyl co-treated with 2,4,5,2',4',5'-hexachlorobiphenyl co-treated with PCB 180] results in decreased expression of SLC51B mRNA (PMID 25510870)
- [2,4,4'-trichlorobiphenyl co-treated with 2,5,2',5'-tetrachlorobiphenyl co-treated with 2,4,5,2',5'-pentachlorobiphenyl co-treated with 2,2',3',4,4',5-hexachlorobiphenyl co-treated with 2,4,5,2',4',5'-hexachlorobiphenyl co-treated with PCB 180] results in decreased expression of SLC5A1 mRNA (PMID 25510870)
- [2,4,4'-trichlorobiphenyl co-treated with 2,5,2',5'-tetrachlorobiphenyl co-treated with 2,4,5,2',5'-pentachlorobiphenyl co-treated with 2,2',3',4,4',5-hexachlorobiphenyl co-treated with 2,4,5,2',4',5'-hexachlorobiphenyl co-treated with PCB 180] results in increased expression of SLC5A5 mRNA (PMID 25510870)
- [2,4,4'-trichlorobiphenyl co-treated with 2,5,2',5'-tetrachlorobiphenyl co-treated with 2,4,5,2',5'-pentachlorobiphenyl co-treated with 2,2',3',4,4',5-hexachlorobiphenyl co-treated with 2,4,5,2',4',5'-hexachlorobiphenyl co-treated with PCB 180] results in increased expression of SLC6A2 mRNA (PMID 25510870)
- [2,4,4'-trichlorobiphenyl co-treated with 2,5,2',5'-tetrachlorobiphenyl co-treated with 2,4,5,2',5'-pentachlorobiphenyl co-treated with 2,2',3',4,4',5-hexachlorobiphenyl co-treated with 2,4,5,2',4',5'-hexachlorobiphenyl co-treated with PCB 180] results in increased expression of SLC7A1 mRNA (PMID 25510870)
- [2,4,4'-trichlorobiphenyl co-treated with 2,5,2',5'-tetrachlorobiphenyl co-treated with 2,4,5,2',5'-pentachlorobiphenyl co-treated with 2,2',3',4,4',5-hexachlorobiphenyl co-treated with 2,4,5,2',4',5'-hexachlorobiphenyl co-treated with PCB 180] results in decreased expression of SLC7A5 mRNA (PMID 25510870)
- [2,4,4'-trichlorobiphenyl co-treated with 2,5,2',5'-tetrachlorobiphenyl co-treated with 2,4,5,2',5'-pentachlorobiphenyl co-treated with 2,2',3',4,4',5-hexachlorobiphenyl co-treated with 2,4,5,2',4',5'-hexachlorobiphenyl co-treated with PCB 180] results in decreased expression of SLC8A1 mRNA (PMID 25510870)
- [2,4,4'-trichlorobiphenyl co-treated with 2,5,2',5'-tetrachlorobiphenyl co-treated with 2,4,5,2',5'-pentachlorobiphenyl co-treated with 2,2',3',4,4',5-hexachlorobiphenyl co-treated with 2,4,5,2',4',5'-hexachlorobiphenyl co-treated with PCB 180] results in decreased expression of SLC8B1 mRNA (PMID 25510870)
- [2,4,4'-trichlorobiphenyl co-treated with 2,5,2',5'-tetrachlorobiphenyl co-treated with 2,4,5,2',5'-pentachlorobiphenyl co-treated with 2,2',3',4,4',5-hexachlorobiphenyl co-treated with 2,4,5,2',4',5'-hexachlorobiphenyl co-treated with PCB 180] results in decreased expression of SLC9A7 mRNA (PMID 25510870)
- [2,4,4'-trichlorobiphenyl co-treated with 2,5,2',5'-tetrachlorobiphenyl co-treated with 2,4,5,2',5'-pentachlorobiphenyl co-treated with 2,2',3',4,4',5-hexachlorobiphenyl co-treated with 2,4,5,2',4',5'-hexachlorobiphenyl co-treated with PCB 180] results in decreased expression of SLCO4A1 mRNA (PMID 25510870)
- [2,4,4'-trichlorobiphenyl co-treated with 2,5,2',5'-tetrachlorobiphenyl co-treated with 2,4,5,2',5'-pentachlorobiphenyl co-treated with 2,2',3',4,4',5-hexachlorobiphenyl co-treated with 2,4,5,2',4',5'-hexachlorobiphenyl co-treated with PCB 180] results in decreased expression of SLITRK4 mRNA (PMID 25510870)
- [2,4,4'-trichlorobiphenyl co-treated with 2,5,2',5'-tetrachlorobiphenyl co-treated with 2,4,5,2',5'-pentachlorobiphenyl co-treated with 2,2',3',4,4',5-hexachlorobiphenyl co-treated with 2,4,5,2',4',5'-hexachlorobiphenyl co-treated with PCB 180] results in increased expression of SMARCD1 mRNA (PMID 25510870)
- [2,4,4'-trichlorobiphenyl co-treated with 2,5,2',5'-tetrachlorobiphenyl co-treated with 2,4,5,2',5'-pentachlorobiphenyl co-treated with 2,2',3',4,4',5-hexachlorobiphenyl co-treated with 2,4,5,2',4',5'-hexachlorobiphenyl co-treated with PCB 180] results in increased expression of SMC2 mRNA (PMID 25510870)
- [2,4,4'-trichlorobiphenyl co-treated with 2,5,2',5'-tetrachlorobiphenyl co-treated with 2,4,5,2',5'-pentachlorobiphenyl co-treated with 2,2',3',4,4',5-hexachlorobiphenyl co-treated with 2,4,5,2',4',5'-hexachlorobiphenyl co-treated with PCB 180] results in decreased expression of SMC2OS mRNA (PMID 25510870)
- [2,4,4'-trichlorobiphenyl co-treated with 2,5,2',5'-tetrachlorobiphenyl co-treated with 2,4,5,2',5'-pentachlorobiphenyl co-treated with 2,2',3',4,4',5-hexachlorobiphenyl co-treated with 2,4,5,2',4',5'-hexachlorobiphenyl co-treated with PCB 180] results in increased expression of SMC4 mRNA (PMID 25510870)
- [2,4,4'-trichlorobiphenyl co-treated with 2,5,2',5'-tetrachlorobiphenyl co-treated with 2,4,5,2',5'-pentachlorobiphenyl co-treated with 2,2',3',4,4',5-hexachlorobiphenyl co-treated with 2,4,5,2',4',5'-hexachlorobiphenyl co-treated with PCB 180] results in increased expression of SMCHD1 mRNA (PMID 25510870)
- [2,4,4'-trichlorobiphenyl co-treated with 2,5,2',5'-tetrachlorobiphenyl co-treated with 2,4,5,2',5'-pentachlorobiphenyl co-treated with 2,2',3',4,4',5-hexachlorobiphenyl co-treated with 2,4,5,2',4',5'-hexachlorobiphenyl co-treated with PCB 180] results in decreased expression of SMIM1 mRNA (PMID 25510870)
- [2,4,4'-trichlorobiphenyl co-treated with 2,5,2',5'-tetrachlorobiphenyl co-treated with 2,4,5,2',5'-pentachlorobiphenyl co-treated with 2,2',3',4,4',5-hexachlorobiphenyl co-treated with 2,4,5,2',4',5'-hexachlorobiphenyl co-treated with PCB 180] results in decreased expression of SMIM15 mRNA (PMID 25510870)
- [2,4,4'-trichlorobiphenyl co-treated with 2,5,2',5'-tetrachlorobiphenyl co-treated with 2,4,5,2',5'-pentachlorobiphenyl co-treated with 2,2',3',4,4',5-hexachlorobiphenyl co-treated with 2,4,5,2',4',5'-hexachlorobiphenyl co-treated with PCB 180] results in decreased expression of SMIM20 mRNA (PMID 25510870)
- [2,4,4'-trichlorobiphenyl co-treated with 2,5,2',5'-tetrachlorobiphenyl co-treated with 2,4,5,2',5'-pentachlorobiphenyl co-treated with 2,2',3',4,4',5-hexachlorobiphenyl co-treated with 2,4,5,2',4',5'-hexachlorobiphenyl co-treated with PCB 180] results in increased expression of SMPD3 mRNA (PMID 25510870)
- [2,4,4'-trichlorobiphenyl co-treated with 2,5,2',5'-tetrachlorobiphenyl co-treated with 2,4,5,2',5'-pentachlorobiphenyl co-treated with 2,2',3',4,4',5-hexachlorobiphenyl co-treated with 2,4,5,2',4',5'-hexachlorobiphenyl co-treated with PCB 180] results in decreased expression of SMPX mRNA (PMID 25510870)
- [2,4,4'-trichlorobiphenyl co-treated with 2,5,2',5'-tetrachlorobiphenyl co-treated with 2,4,5,2',5'-pentachlorobiphenyl co-treated with 2,2',3',4,4',5-hexachlorobiphenyl co-treated with 2,4,5,2',4',5'-hexachlorobiphenyl co-treated with PCB 180] results in decreased expression of SMYD1 mRNA (PMID 25510870)
- [2,4,4'-trichlorobiphenyl co-treated with 2,5,2',5'-tetrachlorobiphenyl co-treated with 2,4,5,2',5'-pentachlorobiphenyl co-treated with 2,2',3',4,4',5-hexachlorobiphenyl co-treated with 2,4,5,2',4',5'-hexachlorobiphenyl co-treated with PCB 180] results in increased expression of SNAPIN mRNA (PMID 25510870)
- [2,4,4'-trichlorobiphenyl co-treated with 2,5,2',5'-tetrachlorobiphenyl co-treated with 2,4,5,2',5'-pentachlorobiphenyl co-treated with 2,2',3',4,4',5-hexachlorobiphenyl co-treated with 2,4,5,2',4',5'-hexachlorobiphenyl co-treated with PCB 180] results in decreased expression of SNHG9 mRNA (PMID 25510870)
- [2,4,4'-trichlorobiphenyl co-treated with 2,5,2',5'-tetrachlorobiphenyl co-treated with 2,4,5,2',5'-pentachlorobiphenyl co-treated with 2,2',3',4,4',5-hexachlorobiphenyl co-treated with 2,4,5,2',4',5'-hexachlorobiphenyl co-treated with PCB 180] results in decreased expression of SNRK mRNA (PMID 25510870)
- [2,4,4'-trichlorobiphenyl co-treated with 2,5,2',5'-tetrachlorobiphenyl co-treated with 2,4,5,2',5'-pentachlorobiphenyl co-treated with 2,2',3',4,4',5-hexachlorobiphenyl co-treated with 2,4,5,2',4',5'-hexachlorobiphenyl co-treated with PCB 180] results in decreased expression of SNRNP35 mRNA (PMID 25510870)
- [2,4,4'-trichlorobiphenyl co-treated with 2,5,2',5'-tetrachlorobiphenyl co-treated with 2,4,5,2',5'-pentachlorobiphenyl co-treated with 2,2',3',4,4',5-hexachlorobiphenyl co-treated with 2,4,5,2',4',5'-hexachlorobiphenyl co-treated with PCB 180] results in decreased expression of SNTG1 mRNA (PMID 25510870)
- [2,4,4'-trichlorobiphenyl co-treated with 2,5,2',5'-tetrachlorobiphenyl co-treated with 2,4,5,2',5'-pentachlorobiphenyl co-treated with 2,2',3',4,4',5-hexachlorobiphenyl co-treated with 2,4,5,2',4',5'-hexachlorobiphenyl co-treated with PCB 180] results in increased expression of SNX29 mRNA (PMID 25510870)
- [2,4,4'-trichlorobiphenyl co-treated with 2,5,2',5'-tetrachlorobiphenyl co-treated with 2,4,5,2',5'-pentachlorobiphenyl co-treated with 2,2',3',4,4',5-hexachlorobiphenyl co-treated with 2,4,5,2',4',5'-hexachlorobiphenyl co-treated with PCB 180] results in increased expression of SOCS2 mRNA (PMID 25510870)
- [2,4,5,2',4',5'-hexachlorobiphenyl co-treated with PCB 180] results in increased expression of SOCS3 protein (PMID 24978599)
- [2,4,5,2',5'-pentachlorobiphenyl co-treated with 2,4,5,2',4',5'-hexachlorobiphenyl co-treated with PCB 180] results in increased expression of SOCS3 protein (PMID 24978599)
- [2,4,5,2',5'-pentachlorobiphenyl co-treated with PCB 180] results in increased expression of SOCS3 protein (PMID 24978599)
- [2,4,4'-trichlorobiphenyl co-treated with 2,5,2',5'-tetrachlorobiphenyl co-treated with 2,4,5,2',5'-pentachlorobiphenyl co-treated with 2,2',3',4,4',5-hexachlorobiphenyl co-treated with 2,4,5,2',4',5'-hexachlorobiphenyl co-treated with PCB 180] results in decreased expression of SOSTDC1 mRNA (PMID 25510870)
- [2,4,4'-trichlorobiphenyl co-treated with 2,5,2',5'-tetrachlorobiphenyl co-treated with 2,4,5,2',5'-pentachlorobiphenyl co-treated with 2,2',3',4,4',5-hexachlorobiphenyl co-treated with 2,4,5,2',4',5'-hexachlorobiphenyl co-treated with PCB 180] results in decreased expression of SOWAHA mRNA (PMID 25510870)
- [2,4,4'-trichlorobiphenyl co-treated with 2,5,2',5'-tetrachlorobiphenyl co-treated with 2,4,5,2',5'-pentachlorobiphenyl co-treated with 2,2',3',4,4',5-hexachlorobiphenyl co-treated with 2,4,5,2',4',5'-hexachlorobiphenyl co-treated with PCB 180] results in increased expression of SOX11 mRNA (PMID 25510870)
- [2,4,4'-trichlorobiphenyl co-treated with 2,5,2',5'-tetrachlorobiphenyl co-treated with 2,4,5,2',5'-pentachlorobiphenyl co-treated with 2,2',3',4,4',5-hexachlorobiphenyl co-treated with 2,4,5,2',4',5'-hexachlorobiphenyl co-treated with PCB 180] results in increased expression of SOX14 mRNA (PMID 25510870)
- [2,4,4'-trichlorobiphenyl co-treated with 2,5,2',5'-tetrachlorobiphenyl co-treated with 2,4,5,2',5'-pentachlorobiphenyl co-treated with 2,2',3',4,4',5-hexachlorobiphenyl co-treated with 2,4,5,2',4',5'-hexachlorobiphenyl co-treated with PCB 180] results in decreased expression of SPACA5 mRNA (PMID 25510870)
- [2,4,4'-trichlorobiphenyl co-treated with 2,5,2',5'-tetrachlorobiphenyl co-treated with 2,4,5,2',5'-pentachlorobiphenyl co-treated with 2,2',3',4,4',5-hexachlorobiphenyl co-treated with 2,4,5,2',4',5'-hexachlorobiphenyl co-treated with PCB 180] results in increased expression of SPATA13 mRNA (PMID 25510870)
- [2,4,4'-trichlorobiphenyl co-treated with 2,5,2',5'-tetrachlorobiphenyl co-treated with 2,4,5,2',5'-pentachlorobiphenyl co-treated with 2,2',3',4,4',5-hexachlorobiphenyl co-treated with 2,4,5,2',4',5'-hexachlorobiphenyl co-treated with PCB 180] results in decreased expression of SPATA19 mRNA (PMID 25510870)
- [2,4,4'-trichlorobiphenyl co-treated with 2,5,2',5'-tetrachlorobiphenyl co-treated with 2,4,5,2',5'-pentachlorobiphenyl co-treated with 2,2',3',4,4',5-hexachlorobiphenyl co-treated with 2,4,5,2',4',5'-hexachlorobiphenyl co-treated with PCB 180] results in decreased expression of SPATA20 mRNA (PMID 25510870)
- [2,4,4'-trichlorobiphenyl co-treated with 2,5,2',5'-tetrachlorobiphenyl co-treated with 2,4,5,2',5'-pentachlorobiphenyl co-treated with 2,2',3',4,4',5-hexachlorobiphenyl co-treated with 2,4,5,2',4',5'-hexachlorobiphenyl co-treated with PCB 180] results in decreased expression of SPATA45 mRNA (PMID 25510870)
- [2,4,4'-trichlorobiphenyl co-treated with 2,5,2',5'-tetrachlorobiphenyl co-treated with 2,4,5,2',5'-pentachlorobiphenyl co-treated with 2,2',3',4,4',5-hexachlorobiphenyl co-treated with 2,4,5,2',4',5'-hexachlorobiphenyl co-treated with PCB 180] results in decreased expression of SPATC1 mRNA (PMID 25510870)
- [2,4,4'-trichlorobiphenyl co-treated with 2,5,2',5'-tetrachlorobiphenyl co-treated with 2,4,5,2',5'-pentachlorobiphenyl co-treated with 2,2',3',4,4',5-hexachlorobiphenyl co-treated with 2,4,5,2',4',5'-hexachlorobiphenyl co-treated with PCB 180] results in increased expression of SPC24 mRNA (PMID 25510870)
